Regulon: Rex regulon
Species: Streptomyces scabiei 87.22
Database: RegPrecise 3
Biological process: Energy metabolism
Effector: NADH
Regulator family: Rex
Regulator locus tag: SCAB_39091
Regulog: Rex - Streptomycetaceae
Regulator type: Transcription factor
Regulation mode: repressor
Size: 37 genes in 8 operons
Method: comparative genomics reconstruction; positions are relative to the first gene's start codon

Regulated operons:
Operon rex-hemA-hemC-hemD
  Site: TTGTGCACGCGTTCACAA at -94 (score 6)
  rex (SCAB_39091): Redox-sensitive transcriptional regulator Rex
  hemA (SCAB_39081): Glutamyl-tRNA reductase (EC 1.2.1.70)
  hemC (SCAB_39071): Porphobilinogen deaminase (EC 2.5.1.61)
  hemD (SCAB_39061): Uroporphyrinogen-III methyltransferase (EC 2.1.1.107) / Uroporphyrinogen-III synthase (EC 4.2.1.75)
Operon hppA
  Site: TCGTGAAGGAATTCACGA at -211 (score 4.9)
  hppA (SCAB_40831): Pyrophosphate-energized proton pump (EC 3.6.1.1)
Operon whiE
  Site: TCGTGAAAGCGTTCACAT at -60 (score 5.5)
  whiE (SCAB_30131): WhiB-family transcriptional regulator involved in differentiation and sporulation
Operon atpI-atpB-atpE-atpF-atpH-atpA-atpG-atpD-atpC
  Site: TTGTGATACGGTTCACGA at -142 (score 5.1)
  atpI (SCAB_28831): ATP synthase protein I
  atpB (SCAB_28821): ATP synthase A chain (EC 3.6.3.14)
  atpE (SCAB_28811): ATP synthase C chain (EC 3.6.3.14)
  atpF (SCAB_28801): ATP synthase B chain (EC 3.6.3.14)
  atpH (SCAB_28791): ATP synthase delta chain (EC 3.6.3.14)
  atpA (SCAB_28781): ATP synthase alpha chain (EC 3.6.3.14)
  atpG (SCAB_28771): ATP synthase gamma chain (EC 3.6.3.14)
  atpD (SCAB_28761): ATP synthase beta chain (EC 3.6.3.14)
  atpC (SCAB_28751): ATP synthase epsilon chain (EC 3.6.3.14)
Operon resA-ccdA-resB-resC
  Site: ATGCGAAACTTTTCACAT at -49 (score 3.9)
  resA (SCAB_38661): Thiol:disulfide oxidoreductase related to ResA
  ccdA (SCAB_38651): Cytochrome c-type biogenesis protein CcdA (DsbD analog)
  resB (SCAB_38641): Ccs1/ResB-related putative cytochrome C-type biogenesis protein
  resC (SCAB_38631): Cytochrome c-type biogenesis protein CcsA/ResC
Operon nuoA-nuoB-nuoC-nuoD-nuoE-nuoF-nuoG-nuoH-nuoI-nuoJ-nuoK-nuoL-nuoM-nuoN
  Site: TTGTGACCTGCTTCACAT at -127 (score 5.4)
  nuoA (SCAB_38091): NADH ubiquinone oxidoreductase chain A (EC 1.6.5.3)
  nuoB (SCAB_38081): NADH-ubiquinone oxidoreductase chain B (EC 1.6.5.3)
  nuoC (SCAB_38071): NADH-ubiquinone oxidoreductase chain C (EC 1.6.5.3)
  nuoD (SCAB_38061): NADH-ubiquinone oxidoreductase chain D (EC 1.6.5.3)
  nuoE (SCAB_38051): NADH-ubiquinone oxidoreductase chain E (EC 1.6.5.3)
  nuoF (SCAB_38041): NADH-ubiquinone oxidoreductase chain F (EC 1.6.5.3)
  nuoG (SCAB_38031): NADH-ubiquinone oxidoreductase chain G (EC 1.6.5.3)
  nuoH (SCAB_38021): NADH-ubiquinone oxidoreductase chain H (EC 1.6.5.3)
  nuoI (SCAB_38011): NADH-ubiquinone oxidoreductase chain I (EC 1.6.5.3)
  nuoJ (SCAB_38001): NADH-ubiquinone oxidoreductase chain J (EC 1.6.5.3)
  nuoK (SCAB_37991): NADH-ubiquinone oxidoreductase chain K (EC 1.6.5.3)
  nuoL (SCAB_37981): NADH-ubiquinone oxidoreductase chain L (EC 1.6.5.3)
  nuoM (SCAB_37971): NADH-ubiquinone oxidoreductase chain M (EC 1.6.5.3)
  nuoN (SCAB_37961): NADH-ubiquinone oxidoreductase chain N (EC 1.6.5.3)
Operon cydA-cydB-cydCD
  Site: ATGTGAATGCATTCACAA at -95 (score 5.7)
  cydA (SCAB_46401): Cytochrome d ubiquinol oxidase subunit I (EC 1.10.3.-)
  cydB (SCAB_46411): Cytochrome d ubiquinol oxidase subunit II (EC 1.10.3.-)
  cydCD (SCAB_46421): ABC transporter permease CydC / ATP-binding protein CydD
Operon ndh
  Site: TTGTGAAGGGGCGCACGA at -52 (score 5.2)
  ndh (SCAB_54481): NADH dehydrogenase (EC 1.6.99.3)
